One subsystem of OptFlux repository model AraGEM, a genome-scale metabolic model of Arabidopsis thaliana: 1 reaction.

reaction | equation | compartment | EC | gene rule | PMID
Ex7 | L-Glutamine_c [cytosol] <=> L-Glutamine_ext [external] | several | - | - | - Closed in the default model.

Subsystem: Glutamine transport